MNXR105512: Amino Acid-Polyamine-Organocation (APC)

Reaction: L-asparagine (MNXM1107821) [side 1] + glycine (MNXM29) [side 2] = L-asparagine (MNXM1107821) [side 2] + glycine (MNXM29) [side 1]
Mass and charge balanced. Transport between compartments.
EC numbers: 2.A.3.8.1

The same reaction in each source database:
- BiGG r1553 (Amino Acid-Polyamine-Organocation (APC)): Glycine [cytosol] + L-Asparagine [extracellular] = L-Asparagine [cytosol] + Glycine [extracellular]
- VMH r1553: L-asparagine [cytosol] + Glycine [extracellular] => L-asparagine [extracellular] + Glycine [cytosol]
